EC 6.2.1.28: 3alpha,7alpha-dihydroxy-5beta-cholestanate--CoA ligase

Reaction catalysed:
- (25R)-3alpha,7alpha-dihydroxy-5beta-cholestan-26-oate + ATP + CoA = (25R)-3alpha,7alpha-dihydroxy-5beta-cholestan-26-oyl-CoA + AMP + diphosphate
Other names: DHCA-CoA ligase
Class: Ligases (EC 6.-.-.-) > Forming carbon-sulfur bonds (EC 6.2.-.-) > Acid--thiol ligases (EC 6.2.1.-)
Rhea reactions: (25R)-3alpha,7alpha-dihydroxy-5beta-cholestan-26-oate + ATP + CoA = (25R)-3alpha,7alpha-dihydroxy-5beta-cholestan-26-oyl-CoA + AMP + diphosphate (RHEA:21776)
